Curated chemical-gene interactions, Comparative Toxicogenomics Database (part 1 of 2)
Organism: Homo sapiens

The compound results in increased expression of protein:
- HAS1, LDHA, MAPK1, MAPK14, MAPK3, PRG4, PRKCA (PMID 38432573)
- BCL2L11, CDC42, RAC1 (PMID 18766339)
- CENPF, RAP1A, RHOB (PMID 12467231)
- GAP43, TH (PMID 20694854)
- BAX (PMID 10473109)
- CDKN1A (PMID 18034278)
- CDKN1B (PMID 10502407)
- HMOX1 (PMID 20594940)
- PTEN (PMID 16425225)

The compound results in increased expression of mRNA:
- ASIC3, HAS1, HAS2, KCNJ11, PRG4 (PMID 38432573)
- ABCA1, HMGCR, INSIG1 (PMID 19260826)
- FASN, LDLR (PMID 11728391)
- CYP3A4 (PMID 12505310)
- SREBF1 (PMID 32739440)
- TP53 (PMID 21199873)

The compound results in decreased activity of protein:
- MAPK1, MAPK3, RAC1, RAF1 (PMID 19360310)
- ABCB11 (PMID 23956101)
- CDK2 (PMID 10502407)
- CYP1B1 (PMID 33814510)
- CYP2C8 (PMID 15601807)
- HMGCR (PMID 17208200)
- SLCO1B1 (PMID 15616150)

The compound results in decreased expression of protein:
- MMP2, MMP9 (PMID 19360310)
- ACTA2 (PMID 22129737)
- BCL2 (PMID 10473109)
- BIRC5 (PMID 17472962)
- CCND1 (PMID 18034278)
- CCND3 (PMID 10502407)
- CD44 (PMID 21199873)
- PTGS2 (PMID 21910007)

The compound results in increased activity of protein:
- CASP2, CASP9 (PMID 12933658)
- CASP3, CASP6 (PMID 11720884)
- CASP8 (PMID 15705602)
- FDFT1 (PMID 8517861)
- LDLR (PMID 11728391)

The compound results in decreased prenylation of protein:
- HRAS, KRAS, NRAS, RHOA, RHOB (PMID 16156861)

The compound affects the localization of protein:
- RAC1, RHOA (PMID 12933658)
- LEF1 (PMID 17234346)
- LMNB1 (PMID 11720884)

The compound results in decreased phosphorylation of protein:
- AKT1 (PMID 16425225)
- GSK3B (PMID 17234346)
- RB1 (PMID 10502407)

The compound analog results in decreased activity of protein:
- ABCB1, ABCC2 (PMID 15616150)

The compound analog results in increased cleavage of protein:
- CASP3, PARP1 (PMID 26863638)

The compound results in decreased secretion of protein:
- APOB (PMID 11728391)

The compound results in increased cleavage of protein:
- APP (PMID 29341888)

The compound results in decreased expression of mRNA:
- CD44 (PMID 21199873)

The compound affects the expression of mRNA:
- HLA-DRB3 (PMID 25811541)

The compound affects the activity of protein:
- KCNH2 (PMID 16278312)

The compound results in decreased farnesylation of protein:
- LMNB1 (PMID 10203554)

The compound results in increased degradation of protein:
- LMNB1 (PMID 11720884)

The compound analog affects the localization of protein:
- PPARG (PMID 26863638)

The compound analog results in increased expression of mRNA:
- PTGS2 (PMID 26863638)

The compound analog results in increased expression of protein:
- PTGS2 (PMID 26863638)

The compound results in increased localization of protein:
- SREBF2 (PMID 11728391)

The compound results in increased secretion of protein:
- TG (PMID 12843138)

The compound results in increased susceptibility to protein:
- TNFSF10 (PMID 17928957)

Interactions in context:
- ABCB1 protein results in increased transport of the compound (PMID 15616150)
- ABCB1 protein results in increased transport of the compound analog (PMID 15616150)
- the compound analog inhibits the reaction [ABCB1 protein results in increased transport of calcein AM] (PMID 15616150)
- the compound inhibits the reaction [ABCB11 protein results in increased transport of Taurocholic Acid] (PMID 24014644)
- ABCC2 protein binds to and results in increased uptake of the compound analog (PMID 23562342)
- the compound analog inhibits the reaction [ABCC2 protein binds to and results in increased uptake of 5(6)-carboxy-2',7'-dichlorofluorescein] (PMID 23562342)
- the compound analog inhibits the reaction [ABCC2 protein results in increased transport of calcein AM] (PMID 15616150)
- the compound inhibits the reaction [TGFB1 protein results in increased expression of ACTA2 protein] (PMID 22129737)
- [the compound co-treated with APP protein] results in increased expression of ADAM10 protein (PMID 29341888)
- AKAP7 SNP results in decreased susceptibility to the compound (PMID 21483694)
- the compound inhibits the reaction [EGF protein results in increased phosphorylation of AKT1 protein] (PMID 19760159)
- ANK2 SNP results in decreased susceptibility to the compound (PMID 21483694)
- [the compound co-treated with Niacin] results in increased expression of APOA1 protein (PMID 17319473)
- [Niacin co-treated with the compound] results in increased expression of APOA1 protein (PMID 12633795)
- [Niacin co-treated with the compound] results in decreased expression of APOB protein (PMID 12633795)
- [APP protein co-treated with the compound] results in increased secretion of APP protein (PMID 29341888)
- the compound affects the reaction [[MAPK1 protein co-treated with APP protein] affects the expression of APP protein] (PMID 29341888)
- the compound affects the reaction [[MAPK1 protein co-treated with APP protein] affects the expression of CHRNA7 protein] (PMID 29341888)
- the compound affects the reaction [[MAPK3 protein co-treated with APP protein] affects the expression of APP protein] (PMID 29341888)
- the compound affects the reaction [[MAPK3 protein co-treated with APP protein] affects the expression of CHRNA7 protein] (PMID 29341888)
- [the compound co-treated with APP protein] results in decreased expression of BACE1 protein (PMID 29341888)
- [the compound co-treated with APP protein] results in increased expression of BACE2 protein (PMID 29341888)
- [the compound co-treated with APP protein] results in increased expression of CHRNA7 protein (PMID 29341888)
- [the compound co-treated with APP protein] results in increased phosphorylation of MAPK1 protein (PMID 29341888)
- [the compound co-treated with APP protein] results in increased phosphorylation of MAPK3 protein (PMID 29341888)
- U 0126 inhibits the reaction [[APP protein co-treated with the compound] results in increased secretion of APP protein] (PMID 29341888)
- U 0126 inhibits the reaction [[the compound co-treated with APP protein] results in increased expression of CHRNA7 protein] (PMID 29341888)
- U 0126 inhibits the reaction [[the compound co-treated with APP protein] results in increased phosphorylation of MAPK1 protein] (PMID 29341888)
- U 0126 inhibits the reaction [[the compound co-treated with APP protein] results in increased phosphorylation of MAPK3 protein] (PMID 29341888)
- Mevalonic Acid inhibits the reaction [the compound results in decreased expression of BCL2 protein] (PMID 12094262)
- pyrazolanthrone inhibits the reaction [the compound results in increased expression of BCL2L11 protein] (PMID 18766339)
- farnesyl pyrophosphate inhibits the reaction [the compound results in decreased expression of BIRC5 protein] (PMID 17472962)
- geranylgeranyl pyrophosphate inhibits the reaction [the compound results in decreased expression of BIRC5 protein] (PMID 17472962)
- farnesyl pyrophosphate inhibits the reaction [the compound results in increased activity of and results in increased cleavage of CASP3 protein] (PMID 18766339)
- geranylgeranyl pyrophosphate inhibits the reaction [the compound results in increased activity of and results in increased cleavage of CASP3 protein] (PMID 18766339)
- the compound promotes the reaction [Paclitaxel results in increased expression of CENPF protein] (PMID 12467231)
- Mevalonic Acid inhibits the reaction [the compound results in increased expression of CENPF protein] (PMID 12467231)
- the compound inhibits the reaction [Cisplatin results in increased phosphorylation of CHEK1 protein] (PMID 21356574)
- the compound inhibits the reaction [Doxorubicin results in increased phosphorylation of CHEK1 protein] (PMID 17088865, 21356574)
- the compound affects the localization of and results in increased expression of CTNNB1 protein (PMID 17234346)
- [the compound results in increased activity of NR1I2 protein] which results in increased expression of CYP3A4 mRNA (PMID 17041008)
- EAF2 SNP results in decreased susceptibility to the compound (PMID 21483694)
- the compound inhibits the reaction [EGF protein promotes the reaction [EGFR protein results in increased phosphorylation of EGFR protein]] (PMID 12942316)
- the compound inhibits the reaction [EGF protein results in increased phosphorylation of EGFR protein] (PMID 19760159)
- the compound inhibits the reaction [EGF protein results in increased phosphorylation of MAPK1 protein] (PMID 19760159)
- the compound inhibits the reaction [EGF protein results in increased phosphorylation of MAPK3 protein] (PMID 19760159)
- the compound inhibits the reaction [EGF protein results in increased phosphorylation of RAF1 protein] (PMID 19760159)
- the compound inhibits the reaction [Doxorubicin results in increased expression of FAS mRNA] (PMID 17088865)
- the compound inhibits the reaction [Doxorubicin results in increased expression of FASLG mRNA] (PMID 17088865)
- the compound inhibits the reaction [Cisplatin results in increased phosphorylation of H2AX protein] (PMID 21356574)
- the compound inhibits the reaction [HMGCR protein results in increased abundance of geranyl diphosphate] (PMID 19856009)
- [the compound results in decreased activity of HMGCR protein] which results in decreased abundance of farnesyl pyrophosphate (PMID 17208200)
- [the compound results in decreased activity of HMGCR protein] which results in decreased abundance of geranylgeranyl pyrophosphate (PMID 17208200)
- the compound results in decreased prenylation of and results in decreased localization of HRAS protein (PMID 19360310)
- the compound inhibits the reaction [IL24 protein results in increased phosphorylation of STAT3 protein] (PMID 39029221)
- the compound inhibits the reaction [Particulate Matter results in increased expression of and results in increased secretion of IL24 protein] (PMID 39029221)
- the compound inhibits the reaction [Particulate Matter results in increased expression of IL24 mRNA] (PMID 39029221)
- OSM protein promotes the reaction [the compound results in increased expression of LDLR mRNA] (PMID 12524230)
- [the compound co-treated with Niacin] results in decreased expression of LPA protein (PMID 17319473)
- [Niacin co-treated with the compound] results in decreased expression of LPA protein (PMID 12633795)
- LPIN2 SNP results in decreased susceptibility to the compound (PMID 21483694)
- PARVB SNP results in decreased susceptibility to the compound (PMID 21483694)
- PON3 protein results in increased hydrolysis of the compound (PMID 15772423)
- 2-chloro-5-nitrobenzanilide inhibits the reaction [the compound analog affects the localization of PPARG protein] (PMID 26863638)
- N-(2-cyclohexyloxy-4-nitrophenyl)methanesulfonamide inhibits the reaction [the compound analog affects the localization of PPARG protein] (PMID 26863638)
- PPARG protein affects the reaction [the compound results in increased expression of PTEN protein] (PMID 16425225)
- Cycloheximide inhibits the reaction [the compound results in increased expression of PTEN protein] (PMID 16425225)
- Mevalonic Acid affects the reaction [the compound analog results in increased expression of PTGS2 protein] (PMID 26863638)
- geranylgeraniol inhibits the reaction [the compound affects the localization of RAC1 protein] (PMID 12933658)
- Mevalonic Acid inhibits the reaction [the compound affects the localization of RAC1 protein] (PMID 12933658)
- geranylgeraniol inhibits the reaction [the compound affects the localization of RHOA protein] (PMID 12933658)
- Mevalonic Acid inhibits the reaction [the compound affects the localization of RHOA protein] (PMID 12933658)
- the compound inhibits the reaction [SLCO1B1 protein results in increased transport of estradiol-17 beta-glucuronide] (PMID 15616150)
- STEAP2 SNP results in decreased susceptibility to the compound (PMID 21483694)
- the compound inhibits the reaction [TGFB1 protein results in increased abundance of Reactive Oxygen Species] (PMID 22129737)
- Mevalonic Acid inhibits the reaction [the compound results in increased expression of TH protein] (PMID 20694854)
- the compound inhibits the reaction [Doxorubicin results in increased expression of TP53 protein] (PMID 17088865)
- the compound results in increased expression of and results in increased phosphorylation of TP53 protein (PMID 21199873)

Effects on cell and tissue processes:
- 2-chloro-5-nitrobenzanilide inhibits the reaction [the compound analog results in increased apoptotic DNA fragmentation], in A549 Cells (PMID 26863638)
- 2-chloro-5-nitrobenzanilide inhibits the reaction [the compound analog results in increased apoptotic DNA fragmentation], in Lung, Cell Line, Tumor (PMID 26863638)
- geranylgeraniol inhibits the reaction [the compound results in increased apoptotic DNA fragmentation], in Prostate, Stromal Cells, Cells, Cultured (PMID 9141529)
- the compound analog results in increased apoptotic DNA fragmentation, in A549 Cells (PMID 26863638)
- the compound analog results in increased apoptotic DNA fragmentation, in Lung, Cell Line, Tumor (PMID 26863638)
- the compound results in increased apoptotic DNA fragmentation, in Prostate, Stromal Cells, Cells, Cultured (PMID 9141529)
- the compound results in increased apoptotic DNA fragmentation, in Fibroblasts, Cells, Cultured (PMID 9872842)
- the compound results in increased apoptotic DNA fragmentation, in Thyroid Gland, Tumor Cells, Cultured (PMID 12843138)
- Mevalonic Acid affects the reaction [the compound analog results in increased apoptotic DNA fragmentation], in A549 Cells (PMID 26863638)
- Mevalonic Acid affects the reaction [the compound analog results in increased apoptotic DNA fragmentation], in Lung, Cell Line, Tumor (PMID 26863638)
- Mevalonic Acid inhibits the reaction [the compound results in increased apoptotic DNA fragmentation], in Prostate, Stromal Cells, Cells, Cultured (PMID 9141529)
- PTGS2 protein affects the reaction [the compound analog results in increased apoptotic DNA fragmentation], in A549 Cells (PMID 26863638)
- PTGS2 protein affects the reaction [the compound analog results in increased apoptotic DNA fragmentation], in Lung, Cell Line, Tumor (PMID 26863638)
- BCL2 protein inhibits the reaction [the compound results in increased apoptotic process], in Cerebrum, Cell Line, Tumor (PMID 11307620)
- BIRC5 protein inhibits the reaction [the compound results in increased apoptotic process], in Colon, Cell Line, Tumor (PMID 17472962)
- Cycloheximide inhibits the reaction [the compound results in increased apoptotic process], in Thyroid Gland, Cell Line, Tumor (PMID 12933658)
- Cycloheximide inhibits the reaction [the compound results in increased apoptotic process], in Umbilical Veins, Endothelial Cells, Cells, Cultured (PMID 11839765)
- Dexamethasone promotes the reaction [the compound results in increased apoptotic process], in B-Lymphocytes, Cell Line, Tumor (PMID 12094262)
- Farnesol inhibits the reaction [the compound results in increased apoptotic process], in Epithelium, Cell Line, Tumor (PMID 9603146)
- farnesyl pyrophosphate inhibits the reaction [the compound results in increased apoptotic process], in Ovary, Cell Line, Tumor (PMID 18766339)
- geranylgeraniol inhibits the reaction [the compound results in increased apoptotic process], in Prostate, Stromal Cells, Cells, Cultured (PMID 9141529)
- geranylgeraniol inhibits the reaction [the compound results in increased apoptotic process], in Thyroid Gland, Cell Line, Tumor (PMID 12933658)
- geranylgeraniol inhibits the reaction [the compound results in increased apoptotic process], in Umbilical Veins, Endothelial Cells, Cells, Cultured (PMID 11839765)
- geranylgeranyl pyrophosphate inhibits the reaction [the compound promotes the reaction [Cisplatin results in increased apoptotic process]], in HT29 Cells (PMID 10473109)
- geranylgeranyl pyrophosphate inhibits the reaction [the compound promotes the reaction [Fluorouracil results in increased apoptotic process]], in HT29 Cells (PMID 10473109)

Compound: Lovastatin (MeSH D008148)
